# cmpX regulon

Organism: Pseudomonas aeruginosa PAO1
Source: Abasy Atlas

Activated targets (3):
- exoS (PA3841), exoenzyme S: strong evidence
- oprF (PA1777), porin: strong evidence
- sigX (PA1776), RNA polymerase sigma factor SigX: strong evidence

Repressed targets (1):
- rsmY (PA0527.1), regulatory RNA RsmY: strong evidence

Regulator gene: PA1775, hypothetical protein
